Organism: Mycobacterium marinum (strain ATCC BAA-535 / M)

Member: Mycobacterial beta-ketoacyl-[acyl-carrier-protein] synthase III, gene fabH (MMAR_0879), UniProt B2HRM4, EC 2.3.1.301
  dodecanoyl-CoA + malonyl-[ACP] + H(+) => 3-oxotetradecanoyl-[ACP] + CO2 + CoA [RHEA:43640]
  Location: Cytoplasm
  Function: Catalyzes the condensation reaction of fatty acid synthesis by the addition to an acyl acceptor of two carbons from malonyl-ACP. Catalyzes the first condensation reaction which initiates fatty acid synthesis and may therefore play a role in governing the total rate of fatty acid production. Possesses both acetoacetyl-ACP synthase and acetyl transacylase activities. Its substrate specificity determines the biosynthesis of branched-chain and/or straight-chain of fatty acids.
  Evidence for the pathway: by sequence model
Member: Long-chain-fatty-acid--AMP ligase FadD32, gene fadD32 (MMAR_5365), UniProt B2HMK0, EC 6.2.1.20
  a long-chain fatty acid + holo-[ACP] + ATP => a long-chain fatty acyl-[ACP] + AMP + diphosphate [RHEA:45588]
  dodecanoate + ATP + H(+) => dodecanoyl-AMP + diphosphate [RHEA:43712] PMID:26900152
  tetradecanoate + ATP + H(+) => tetradecanoyl-AMP + diphosphate [RHEA:43704] PMID:26900152
  Regulation: The acyl-AMP ligase activity is inhibited by the alkylphosphate esters of AMP, adenosine 50-dodecylphosphate (AMPC12) and eicosyl-AMP (AMPC20).
  Function: Involved in the biosynthesis of mycolic acids (By similarity). Catalyzes the activation of long-chain fatty acids as acyl-adenylates (acyl-AMP), which are then transferred to the phosphopantetheine arm of the polyketide synthase Pks13 for further chain extension (By similarity). Can use dodecanoate (C12) and tetradecanoate (C14) (PubMed:26900152).
  Evidence for the pathway: by similarity

Pathway: mycolic acid biosynthesis (lipid metabolism) in Mycobacterium marinum (strain ATCC BAA-535 / M).
